Relations of Homo sapiens KCND2 in Comparative Toxicogenomics Database, through Pathway Commons
Gene-to-gene relations here were derived automatically, often by joining two papers through a shared chemical. They need not mean that one gene acts on the other.

KCND2 catalyses a step that follows the step catalysed by CTSLP8 [PMID 34418280, 34510316]; DEK [PMID 28558019, 34418280]; G3BP1 [PMID 34418280, 35945655]; NR1I3 [PMID 32428594, 34418280]; PKM [PMID 22574221, 34418280]; YWHAZ [PMID 34418280, 35945655].
KCND2 catalyses a step that precedes the step catalysed by F2 [PMID 2030746, 34418280, 35288162]; GJA1 [PMID 17687502, 34418280]; GSR [PMID 1901343, 34418280]; INS [PMID 34418280]; LDHB [PMID 23437403, 34418280]; NNT [PMID 23504317, 34418280]; NR1I3 [PMID 32428594, 34418280]; OAS1 [PMID 15732009, 34418280]; PANX1 [PMID 19213873, 34418280]; PC [PMID 23504317, 34418280]; SOD1 [PMID 29419416, 34418280].
KCND2 changes the state of ADIPOQ [PMID 24802182, 34418280]; AGER [PMID 19833897, 34418280]; ALB [PMID 16313995, 34418280]; APOB [PMID 19489629, 34418280]; APOE [PMID 24802182, 34418280]; AZGP1 [PMID 24802182, 34418280]; BID [PMID 12388107, 19587355, 34418280]; C1R [PMID 24802182, 34418280]; C1S [PMID 24802182, 34418280]; CALU [PMID 24802182, 34418280]; CASP1 [PMID 27783111, 34418280, 35607288, 35961541]; CASP3 [PMID 17309078, 18004065, 22524206, 23453443, 24349266, 24451382 and 8 more]; CASP9 [PMID 30431688, 34418280]; CCL2 [PMID 16600694, 17665966, 19158351, 22036992, 23329836, 32613381 and 1 more]; CEACAM1 [PMID 19924377, 34418280]; CEBPA [PMID 24376792, 34418280]; CEBPB [PMID 24376792, 34418280]; CEBPD [PMID 24376792, 34418280]; CFL1 [PMID 24802182, 34418280]; CHD2 [PMID 29042441, 34418280]; COL1A1 [PMID 24802182, 34418280]; COL1A2 [PMID 24802182, 34418280]; COL3A1 [PMID 24802182, 34418280]; COL4A2 [PMID 24802182, 34418280]; COL5A1 [PMID 24802182, 34418280].
KCND2 changes the state of COL6A1 [PMID 24802182, 34418280]; COL6A2 [PMID 24802182, 34418280]; CTSL [PMID 24802182, 34418280]; CXCL5 [PMID 32613381, 34418280]; CXCL8 [PMID 17665966, 21682256, 34418280, 35264022]; DAXX [PMID 14505347, 34418280]; EDN1 [PMID 24376792, 34418280]; ENO1 [PMID 24802182, 34418280]; ENO2 [PMID 24802182, 34418280]; EP300 [PMID 25192544, 34418280]; ERBB2 [PMID 18655187, 34418280]; FN1 [PMID 16320596, 21829520, 24802182, 34418280]; GCG [PMID 838844, 34418280]; GH1 [PMID 838844, 34418280]; GHRL [PMID 28834253, 34418280]; GPT [PMID 34418280, 37586544]; GSDMD [PMID 34418280, 35607288]; GSN [PMID 24802182, 34418280]; HBB [PMID 25679220, 28911973, 34418280]; HIBCH [PMID 24802182, 34418280]; HIF1A [PMID 25192544, 34418280]; HMGB1 [PMID 19833897, 34418280]; HNF4A [PMID 17992261, 34418280]; HP [PMID 24802182, 34418280]; HSP90AA1 [PMID 18655187, 34418280].
KCND2 changes the state of HSP90B1 [PMID 24802182, 34418280]; HSPB1 [PMID 24802182, 34418280]; ICAM1 [PMID 15304054, 34418280]; IL18 [PMID 34212273, 34418280, 35607288]; IL1B [PMID 19861503, 26341651, 30031708, 30802477, 31838053, 32643284 and 4 more]; IL6 [PMID 14766238, 15304054, 15528032, 17665966, 21682256, 22036992 and 9 more]; INS [PMID 838844, 9032110, 10430617, 10967106, 15153144, 15531508 and 23 more]; IRS1 [PMID 10430617, 34418280]; JUN [PMID 19833897, 28478229, 34418280]; KCNMA1 [PMID 21413024, 34418280]; KCNMB1 [PMID 21413024, 34418280]; MAFA [PMID 34418280]; MAP3K5 [PMID 14505347, 34418280]; MMP1 [PMID 34418280]; MMP2 [PMID 26179980, 34418280]; MMP9 [PMID 28478229, 34418280]; MTOR [PMID 34418280]; NAMPT [PMID 23536823, 34418280]; NCOR1 [PMID 33930463, 34418280]; NR2F1 [PMID 17992261, 34418280]; PAIP2 [PMID 12820898, 34418280]; PARP1 [PMID 17309078, 28478229, 34418280]; PEBP1 [PMID 24802182, 34418280]; PIK3R1 [PMID 10430617, 34418280]; PKM [PMID 23086999, 34418280].
KCND2 changes the state of PPARGC1A [PMID 34418280, 35445903]; PSMB5 [PMID 24802182, 34418280]; PTGDS [PMID 24802182, 34418280]; PTK2 [PMID 17065336, 17309078, 18973755, 19767878, 19892008, 20224876 and 9 more]; RELA [PMID 19833897, 28478229, 33930463, 34418280]; S100A12 [PMID 19833897, 34418280]; S100A8 [PMID 19833897, 34418280]; S100A9 [PMID 24802182, 34418280]; SELE [PMID 15304054, 34418280]; SERPINE1 [PMID 16320596, 34418280]; SERPINF1 [PMID 24802182, 34418280]; SHBG [PMID 17992261, 34418280]; SIRT1 [PMID 24451382, 34418280]; SLC2A5 [PMID 12820898, 34418280]; SOD1 [PMID 12626432, 34418280]; SOD2 [PMID 17309078, 24802182, 34418280]; SRI [PMID 33930463, 34418280]; TAGLN [PMID 24802182, 34418280]; TAS1R1 [PMID 33992720, 34418280]; TAS1R2 [PMID 33992720, 34418280]; TAS1R3 [PMID 33992720, 34418280]; TCF19 [PMID 29042441, 34418280]; TGFB1 [PMID 17199790, 34418280]; TIMP1 [PMID 24802182, 34418280]; TNF [PMID 11726202, 26341651, 30031708, 30802477, 31838053, 32643284 and 4 more].
KCND2 changes the state of TNFRSF11B [PMID 19924377, 34418280]; TXN [PMID 24802182, 34418280]; UCHL3 [PMID 24802182, 34418280]; VCAM1 [PMID 15304054, 34418280]; VEGFA [PMID 12147617, 34418280]; VIM [PMID 24802182, 34418280]; XBP1 [PMID 31022492, 34418280]; XRCC5 [PMID 22926048, 34418280]; XRCC6 [PMID 22926048, 34418280]; YY1 [PMID 34418280, 35445903].
KCND2 controls production of ATP [PMID 34418280].
KCND2 has its expression controlled by FAM66C; MIR23B; NOG [PMID 27188386].
KCND2 is affected by 17beta-estradiol [PMID 20660070]; 2-palmitoylglycerol [PMID 37199045]; 5-aza-2'-deoxycytidine [PMID 23300844]; 8-Br-cAMP [PMID 22079614]; N-methyl-4-phenylpyridinium [PMID 24810058]; S-(1,2-dichlorovinyl)-L-cysteine [PMID 35811015]; aflatoxin B1 [PMID 27153756]; bisphenol A [PMID 31601247]; calcitriol [PMID 21592394]; cisplatin [PMID 23300844]; dexamethasone [PMID 25047013]; dorsomorphin [PMID 27188386]; entinostat [PMID 26272509, 27188386]; formaldehyde [PMID 27905399]; lipopolysaccharide [PMID 35811015]; methylmercury chloride [PMID 28001369]; ouabain [PMID 16412265]; panobinostat [PMID 26272509, 27188386]; phenylmercury acetate [PMID 26272509, 27188386]; progesterone [PMID 20660070]; rotenone [PMID 29955902]; testosterone [PMID 21592394]; trichostatin A [PMID 24935251, 26272509, 27188386]; valproic acid [PMID 23179753, 24383497, 24896083, 26272509, 27188386, 29154799]; vorinostat [PMID 27188386].
KCND2 is in a complex with MIR23B.